Sulfoxone Predicted Metabolism Pathway (SMP0174747, PW176425)

Organism: Homo sapiens
Category: Metabolic

Summary:
Metabolites of Sulfoxone are predicted with biotransformer.

Proteins:
Cytochrome P450 3A4 (CYP3A4, P08684)

Compounds and other labels in the diagram:
Liver; Sulfoxone

References:
PMID 35536252, PMID 11181494, PMID 3460094, PMID 3267210